One subsystem of Curated model of A. baumannii ATCC 19606 (BioModels MODEL2406250008), a genome-scale metabolic model of Acinetobacter baumannii ATCC 19606 = CIP 70.34 = JCM 6841: 18 reactions and 38 genes.

1. L-Phenylalanine:2-oxoglutarate aminotransferase, EC 2.6.1.1, 2.6.1.5, 2.6.1.9, 2.6.1.57
   L-Phenylalanine + 2-Oxoglutarate ⇌ Phenylpyruvate + L-Glutamate  (cytoplasm)
   Genes: PROKKA_00510 or PROKKA_02062 or PROKKA_01033

2. Phenylpyruvate:oxygen oxidoreductase (hydroxylating,decarboxylating), EC 1.13.11.27
   Phenylpyruvate + Oxygen → 2-Hydroxyphenylacetate + CO2  (cytoplasm)
   Genes: PROKKA_01312

3. 2-phenylacetamide amidohydrolase, EC 3.5.1.4
   2-Phenylacetamide + H2O ⇌ Phenylacetic acid + Ammonia  (cytoplasm)
   Genes: PROKKA_02766 or PROKKA_03618

4. Phenylacetaldehyde:NAD+ oxidoreductase, EC 1.2.1.5, 1.2.1.39
   Phenylacetaldehyde + NAD+ + H2O ⇌ Phenylacetic acid + NADH + H+  (cytoplasm)
   Genes: PROKKA_02778

5. Phenylacetate:CoA ligase, EC 6.2.1.30
   ATP + Phenylacetic acid + CoA → AMP + Diphosphate + Phenylacetyl-CoA  (cytoplasm)
   Genes: PROKKA_03675

6. phenylacetyl-CoA:glycine N-phenylacetyltransferase, EC 2.3.1.13, 2.3.1.192
   Phenylacetyl-CoA + Glycine ⇌ Phenylacetylglycine + CoA  (cytoplasm)
   Genes: PROKKA_03574 or PROKKA_03674 or PROKKA_02881 or PROKKA_02742 or PROKKA_01711 or PROKKA_01652 or PROKKA_02587 or PROKKA_02782 or PROKKA_03178 or PROKKA_03592 or PROKKA_00933

7. phenylacetyl-CoA:oxygen oxidoreductase (1,2-epoxidizing), EC 1.14.13.149
   NADPH + Oxygen + H+ + Phenylacetyl-CoA ⇌ H2O + NADP+ + 2-(1,2-Epoxy-1,2-dihydrophenyl)acetyl-CoA  (cytoplasm)
   Genes: PROKKA_03669 and PROKKA_03667 and PROKKA_03666 and PROKKA_03668 and PROKKA_03670

8. Phenylacetyl-CoA + H2O REVERSIBLE_RXN_SIGN Phenylacetic acid + CoA Phenylacetyl-CoA + H2O, EC 3.1.2.-
   H2O + Phenylacetyl-CoA ⇌ CoA + Phenylacetic acid  (cytoplasm)
   Genes: PROKKA_03678

9. Phenethylamine:oxygen oxidoreductase (deaminating), EC 1.4.3.4, 1.4.3.21
   Phenethylamine + Oxygen + H2O ⇌ Phenylacetaldehyde + Ammonia + Hydrogen peroxide  (cytoplasm)
   Genes: PROKKA_02776

10. 3-phenylpropanoate,NADH:oxygen oxidoreductase (2,3-hydroxylating), EC 1.14.12.19
   NADH + Oxygen + H+ + Phenylpropanoate ⇌ NAD+ + cis-3-(Carboxy-ethyl)-3,5-cyclo-hexadiene-1,2-diol  (cytoplasm)
   Genes: PROKKA_00208

11. trans-cinnamate,NADH:oxygen oxidoreductase (2,3-hydroxylating), EC 1.14.12.19
   NADH + Oxygen + H+ + trans-Cinnamate ⇌ NAD+ + cis-3-(3-Carboxyethenyl)-3,5-cyclohexadiene-1,2-diol  (cytoplasm)
   Genes: PROKKA_00208

12. 2-oxepin-2(3H)-ylideneacetyl-CoA hydrolyase, EC 3.3.2.12
   H2O + 2-Oxepin-2(3H)-ylideneacetyl-CoA ⇌ 3-Oxo-5,6-dehydrosuberyl-CoA semialdehyde  (cytoplasm)
   Genes: PROKKA_03665

13. 3-oxo-5,6-dehydrosuberyl-CoA semialdehyde:NADP+ oxidoreductase, EC 1.17.1.7
   H2O + NADP+ + 3-Oxo-5,6-dehydrosuberyl-CoA semialdehyde ⇌ NADPH + H+ + 3-Oxo-5,6-dehydrosuberyl-CoA  (cytoplasm)
   Genes: PROKKA_03665

14. 2,3-Didehydroadipoyl-CoA:acetyl-CoA C-didehydroadipoyltransferase (double bond migration), EC 2.3.1.223
   3-Oxo-5,6-dehydrosuberyl-CoA + CoA → 5-Carboxy-2-pentenoyl-CoA + Acetyl-CoA  (cytoplasm)
   Genes: PROKKA_03674

15. Succinyl-CoA:acetyl-CoA C-acyltransferase, EC 2.3.1.174
   Succinyl-CoA + Acetyl-CoA ⇌ CoA + 3-Oxoadipyl-CoA  (cytoplasm)
   Genes: PROKKA_02947 or PROKKA_03674 or PROKKA_02147 or PROKKA_02137 or PROKKA_02742 or PROKKA_03725 or PROKKA_02782

16. (3S)-3-Hydroxyacyl-CoA hydro-lyase, EC 4.2.1.17
   5-Carboxy-2-pentenoyl-CoA + H2O → (3S)-3-Hydroxyadipyl-CoA  (cytoplasm)
   Genes: PROKKA_00997 or PROKKA_01708

17. (S)-3-hHydroxyacyl-CoA:NAD+ oxidoreductasee, EC 1.1.1.157
   (3S)-3-Hydroxyadipyl-CoA + NAD+ → 3-Oxoadipyl-CoA + NADH + H+  (cytoplasm)
   Genes: PROKKA_03673 or PROKKA_03726

18. D-amino-acid dehydrogenase, EC 1.4.99.1
   D-Phenylalanine + FAD → Phenylpyruvate + FADH2 + Ammonia  (cytoplasm)
   Genes: PROKKA_02639 or PROKKA_01007

Genes: PROKKA_00510, PROKKA_02062, PROKKA_01033, PROKKA_01312, PROKKA_02778, PROKKA_03675, PROKKA_02766, PROKKA_03618, PROKKA_02776, PROKKA_03574, PROKKA_03674, PROKKA_02881, PROKKA_02742, PROKKA_01711, PROKKA_01652, PROKKA_02587, PROKKA_02782, PROKKA_03178, PROKKA_03592, PROKKA_00933, PROKKA_00208, PROKKA_03665, PROKKA_03669, PROKKA_03667, PROKKA_03666, PROKKA_03668, PROKKA_03670, PROKKA_03678, PROKKA_02639, PROKKA_01007, PROKKA_02947, PROKKA_02147, PROKKA_02137, PROKKA_03725, PROKKA_00997, PROKKA_01708, PROKKA_03673, PROKKA_03726

Subsystem: Phenylalanine metabolism